Organism: Burkholderia orbicola (strain AU 1054)

Sub-pathway: L-histidine from 5-phospho-alpha-D-ribose 1-diphosphate
Step 1 of 9: ATP phosphoribosyltransferase, gene hisG (Bcen_2683), UniProt Q1BS24, EC 2.4.2.17
  1-(5-phospho-beta-D-ribosyl)-ATP + diphosphate = 5-phospho-alpha-D-ribose 1-diphosphate + ATP [RHEA:18473]
  Location: Cytoplasm
  Function: Catalyzes the condensation of ATP and 5-phosphoribose 1-diphosphate to form N'-(5'-phosphoribosyl)-ATP (PR-ATP). Has a crucial role in the pathway because the rate of histidine biosynthesis seems to be controlled primarily by regulation of HisG enzymatic activity.
  Evidence for the pathway: by sequence model
Step 1 of 9: ATP phosphoribosyltransferase regulatory subunit, gene hisZ (Bcen_6277), UniProt Q1BGW5
  Location: Cytoplasm
  Function: Required for the first step of histidine biosynthesis. May allow the feedback regulation of ATP phosphoribosyltransferase activity by histidine.
  Evidence for the pathway: by sequence model
Step 2 of 9: Phosphoribosyl-ATP pyrophosphatase, gene hisE (Bcen_2674), UniProt Q1BS33, EC 3.6.1.31
  1-(5-phospho-beta-D-ribosyl)-ATP + H2O = 1-(5-phospho-beta-D-ribosyl)-5'-AMP + diphosphate + H(+) [RHEA:22828]
  Location: Cytoplasm
  Evidence for the pathway: by sequence model
Step 3 of 9: Phosphoribosyl-AMP cyclohydrolase, gene hisI (Bcen_2675), UniProt Q1BS32, EC 3.5.4.19
  1-(5-phospho-beta-D-ribosyl)-5'-AMP + H2O = 1-(5-phospho-beta-D-ribosyl)-5-[(5-phospho-beta-D-ribosylamino)methylideneamino]imidazole-4-carboxamide [RHEA:20049]
  Cofactors: Mg(2+), Zn(2+)
  Location: Cytoplasm
  Evidence for the pathway: by sequence model
Step 4 of 9: 1-(5-phosphoribosyl)-5-[(5-phosphoribosylamino)methylideneamino] imidazole-4-carboxamide isomerase, gene hisA (Bcen_2677), UniProt Q1BS30, EC 5.3.1.16
  1-(5-phospho-beta-D-ribosyl)-5-[(5-phospho-beta-D-ribosylamino)methylideneamino]imidazole-4-carboxamide = 5-[(5-phospho-1-deoxy-D-ribulos-1-ylimino)methylamino]-1-(5-phospho-beta-D-ribosyl)imidazole-4-carboxamide [RHEA:15469]
  Location: Cytoplasm
  Evidence for the pathway: by sequence model
Step 5 of 9: Imidazole glycerol phosphate synthase subunit HisF, gene hisF (Bcen_2676), UniProt Q1BS31, EC 4.3.2.10
  5-[(5-phospho-1-deoxy-D-ribulos-1-ylimino)methylamino]-1-(5-phospho-beta-D-ribosyl)imidazole-4-carboxamide + L-glutamine = D-erythro-1-(imidazol-4-yl)glycerol 3-phosphate + 5-amino-1-(5-phospho-beta-D-ribosyl)imidazole-4-carboxamide + L-glutamate + H(+) [RHEA:24793]
  Location: Cytoplasm
  Function: IGPS catalyzes the conversion of PRFAR and glutamine to IGP, AICAR and glutamate. The HisF subunit catalyzes the cyclization activity that produces IGP and AICAR from PRFAR using the ammonia provided by the HisH subunit.
  Evidence for the pathway: by sequence model
Step 6 of 9: Imidazoleglycerol-phosphate dehydratase, gene hisB (Bcen_2680), UniProt Q1BS27, EC 4.2.1.19
  D-erythro-1-(imidazol-4-yl)glycerol 3-phosphate = 3-(imidazol-4-yl)-2-oxopropyl phosphate + H2O [RHEA:11040]
  Location: Cytoplasm
  Evidence for the pathway: by sequence model

Pathway: L-histidine biosynthesis (amino-acid biosynthesis) in Burkholderia orbicola (strain AU 1054).
